Reaction: 2 methyl butanoic acid (MNXM1091714) + NADH (MNXM10) = 2-methylbutanal (MNXM2604) + NAD(+) (MNXM8) + H2O (WATER)
Not balanced or not checked.
Compounds:
- 2 methyl butanoic acid (MNXM1091714; biggM:2mba)
- NADH (MNXM10; chebi:57945), C21H27N7O14P2, charge -2, SMILES NC(=O)C1=CN([C@@H]2O[C@H](COP(=O)([O-])OP(=O)([O-])OC[C@H]3O[C@@H](N4C=NC5=C4N=CN=C5N)[C@H](O)[C@@H]3O)[C@@H](O)[C@H]2O)C=CC1
- 2-methylbutanal (MNXM2604; chebi:16182), C5H10O, charge 0, SMILES CCC(C)C=O
- NAD(+) (MNXM8; chebi:57540), C21H26N7O14P2, charge -1, SMILES NC(=O)C1=CC=C[N+]([C@@H]2O[C@H](COP(=O)([O-])OP(=O)([O-])OC[C@H]3O[C@@H](N4C=NC5=C4N=CN=C5N)[C@H](O)[C@@H]3O)[C@@H](O)[C@H]2O)=C1
- H2O (WATER; mnx:WATER), H2O, charge 0, SMILES [H]O[H]

The same reaction in each source database:
- BiGG: 2 H+ + Nicotinamide adenine dinucleotide - reduced + 2 methyl butanoic acid = H2O H2O + Nicotinamide adenine dinucleotide + 2 methylbutyraldehyde C5H10O

Names: 2 methylbutanal dehydrogenase acid forming

Source identifiers: BiGG 2MBALDH
MetaNetX MNXR153890
